Gluconeogenesis in Streptococcus pneumoniae (strain Hungary19A-6)

Class: Carbohydrate biosynthesis

Member: Glucose-6-phosphate isomerase, gene pgi (SPH_2257), UniProt B1I9D8, EC 5.3.1.9
  alpha-D-glucose 6-phosphate = beta-D-fructose 6-phosphate [RHEA:11816]
  Location: Cytoplasm
  Function: Catalyzes the reversible isomerization of glucose-6-phosphate to fructose-6-phosphate.
  Evidence for the pathway: by sequence model
Member: Triosephosphate isomerase, gene tpiA (SPH_1688), UniProt B1ICZ4, EC 5.3.1.1
  D-glyceraldehyde 3-phosphate = dihydroxyacetone phosphate [RHEA:18585]
  Location: Cytoplasm
  Function: Involved in the gluconeogenesis. Catalyzes stereospecifically the conversion of dihydroxyacetone phosphate (DHAP) to D-glyceraldehyde-3-phosphate (G3P).
  Evidence for the pathway: by sequence model
